pentane-1,3,4,5-tetracarboxylate (cpd24813) in ModelSEED biochemistry

formula C9H8O8, charge -4, mass 248.0; SMILES O=C([O-])CCC(C(=O)[O-])C(CC(=O)[O-])C(=O)[O-]; InChIKey ZINWPIUEIVPAIN-UHFFFAOYSA-J

MetaCyc CPD-7639

Formed in:
- H2O + Acetyl-CoA + trans-homoaconitate => CoA + H+ + pentane-1,3,4,5-tetracarboxylate (rxn24623)
- H2O + hexane-6-keto-1,3,4,6-tetracarboxylate => CO2 + 2 H+ + pentane-1,3,4,5-tetracarboxylate (rxn24624)